Organism: Homo sapiens
Source: PhosphoSitePlus regulatory sites

Modified sites with a known effect (1):
- S493 phosphorylation: ARRPRARsVDALDDL | function: molecular association, regulation | protein binding: 14-3-3 beta (induced) | note: yeast 14-3-3 used for binding assay | PMID 19648646

Protein: LSR (lipolysis stimulated lipoprotein receptor)
Protein type: Membrane protein, integral; Receptor, misc.
UniProt: Q86X29
